trichostatin A
Danio rerio, Comparative Toxicogenomics Database, MeSH C012589

Trichostatin A results in decreased expression of mRNA:
- actc1b, actn3a, actn3b, adcyap1b, adh8b, adss1, agfg1a, ahr2, alas2, aldh1a2, aldh8a1, aldoab, anp32b, anxa1a, aox5, aplp1, apoba, apom, aqp1a.1, aqp3a, aqp8a.1, arpc1b, arxa, ascl1a, ascl1b, aspm, atoh8, atp1a1a.2, atp1a1a.3, atp1a1a.4, atp1a2a, atp1b1b, atp1b2a, atp2a1, atxn7l2a, b3gnt5a, bhlhe22, bhlhe40, bmp5, brd4, BTBD2, c9, ca2, cacng1a, casz1, cav3, ccn2a, ccna2, ccnb1, ccng2, cdc25b, cdh15, cdh17, cdo1, celf2, ces2a, cfd, chac1, chrna1, chrne, ciapin1, ckma, ckmb, cldn3c, cldn3d, clk4a, cmlc1, cmn, cnmd, col11a2, col1a1a, col1a1b, col1a2, col2a1a, col5a2a, COL9A1, col9a2, cp, CPLX2, cry-dash, ctdsplb, cyb5b, cygb1, cyp17a1, cyp26b1, dab2, dao.1, dbx2, dcn, dct, dcun1d2a, dennd2b, desma, dip2ca, dla, dlb, dld, dlgap5, dnaja1, dnajb1b, drl, ebf2, ect2, egfl6, egln3, ehd2b, eif4g2b, elavl3, elavl4, en1b, en2b, eomesa, epc2, f13a1b, fabp7a, fam168a, fbxo5, fgb, foxb1a, foxd3, foxg1a, gabpa, gapdh, gata1a, gch2, gfap, gja1b, gjb8, gng3, gpm6aa, grem2b, hao1, hapln1a, hbae3, hbbe1.1, hbbe2, hbbe3, hcfc1a, hcfc1b, hdac9b, hdr, her15.2, her2, hes3, her4.5, her8a, HES5, hes6, hhatlb, hmgb1a (PMID 15901671)
- hmgb3a, hmgn6, hnrnpa0b, homeza, hoxa10b, hoxb8a, hoxc13a, hoxc4a, hoxd4a, hpca, hsd17b8, hsp70.3, hspb8, icn2, igf2bp3, igfbp1a, igfbp2a, igfbp5b, inab, inka1a, insm1b, islr2, jade3, junbb, kdrl, kera, khdrbs1b, kif5aa, klhl31, klhl41b, kmt2e, krt1-19d, lbr, ldb3a, ldb3b, lhx5, lmf2b, lrig1, lrrfip1a, lrrn1, mab21l1, mafa, mat1a, matn4, mbd3b, mcl1b, mdh1b, mef2ca, mef2d, metap2b, mibp, mier1a, mitfa, mknk2b, mpnd, mrgbp, msgn1, mtdhb, myb, mybl2b, mybpc2b, mybpc3, myh7, myhz1.1, myhz2, myl7, mylpfa, mylz3, mynn, myog, myoz1b, nck2a, ndrg4, neb, neurod1, neurod4, neurog1, nexn, nkx2.2a, nkx2.2b, nkx2-9, nme2b.2, nos1, nova2, nr2e1, nrarpb, olig2, otomp, otpb, pacsin3, pah, paics, pax7a, pbx1a, pdlim7, pgam2, phex, phf2, pim1, plagl2, plg, plk4, plp1a, pmp22a, postnb, pou3f1, pou3f2b, pou3f3a, pou3f3b, ppl, prox1a, prpf38b, prpf8, prrx1a, ptbp2b, ptprna, pvalb1, pvalb2, pvalb3, pvalb4, pvalb8, pygmb, rad23aa, rbfox1, rbfox1l, rbp4, rcc1, rundc3ab, s1pr1, sardh, scn8aa, sdr16c5b, selenow2b, sema4e, shha, skib, slc1a2b, slc25a4, slc2a11b, slc43a1a, slc4a1a, SLC6A11, smo, snap25a, sncb, sncgb, sox19a, sox1a, sox21a, sox21b (PMID 15901671)
- spon1b, sptb, stmn2a, strn3, sult1st1, sv2bb, svila, syt4, tbr1b, thoc2, tia1, tie1, tlk2, tmem38a, tmsb, tncb, tnfsf10l, tnn, tnnc2.2, tnni2a.2, tnni2a.4, tnni2b.1, tnnt1, tnnt3a, tnnt3b, top2a, tpm1, tpma, tpm3, trim55a, ttn.1, ttn.2, tuba2, ubtf, ubtfl, uck2b, unc45b, vim, vsx2, vtnb, ywhae1, ywhag2, zeb2a, zic6 (PMID 15901671)
- cga (PMID 24747804)

Trichostatin A results in increased expression of mRNA:
- aaas, aco1, ada2a, adam17a, ak2, ak3, ak4, akt1s1, aldh16a1, aldh2.2, ankfy1, anxa5b, ap3m2, arl2bp, arl3b, arl6ip5b, asl, asmtl, atf7ip, atp1b3a, atp6v1c1b, atp6v1g1, b2m, badb, bbc3, bbip1, bida, bloc1s4, bzw2, ca10a, ca8, calm1a, calm1b, calm2b, caprin2, carm1l, cbr1l, ccdc106b, cd74b, cdc123, cdipt, cdx4, celsr1a, chchd3a, chek2, chid1, chka, churc1, ckbb, clybl, cndp2, cnpy3, coro1b, coro2aa, cpa2, cpeb4a, cpn1, cptp, crtac1a, cryl1, cst3, ctsc, cxcl12a, cyp11a1.1, dclre1c, dhcr7, dhrs7b, DKK3, dnajb6a, dnajc12, dram2b, dynlt5, echs1, eci1, eef1da, eif3hb, ephx1, ephx5, fabp1b.1, fbp1b, fbxo44.1, fibpa, flad1, fn1a, fntb, foxi1, fscn1a, fsta, GABARAP, galcb, galnt11, gapdhs, gclc, gcshb, gins2, glo1, glod4, gnai2b, gpia, gpr137, gpx1b, gstp1.2, gstt1a, h1-10, h2ax, hacd2, hacd3, hdac8, higd1a, htatip2, id2b, ifi30a, ift122, ift57, il10ra, inaa, ing5b, irf7, itm2cb, ivd, junba, klf10, klhl12, kyat1, kyat3.2, l2hgdh, lamb1a, lcmt1, lgals2b, lgi1a, lgmn, lman2la, lmbrd2b, mak, maoa, mboat7, mdh1aa, mfn1b, mif, mmaa, mmp14a, mmp2, mpv17, mt2, mtmr8, mvp, nae1, napepld, ndfip1, nfe2l2a (PMID 15901671)
- nid2a, nipsnap1, nme3, noto, npl, nrp2b, nt5c2a, nudt9, oaz2b, odc1, opn1sw2, pabpc1b, pcbd1, pcgf6, pcid2, pcmtl, pcp4l1, pdcd6, pex19, pfkfb1, pfkfb4b, pgam1a, pgam1b, pgap2, pgm1, pgrmc1, phlda3, piwil1, plcg2, pmaip1, podxl2, poglut2, ppdpfa, ppp1r14aa, ppt1, prdx6, prkar1aa, ptgdsb.1, ptgr1.1, ptpmt1, ptpro, pyya, rab28, rab36, rab3c, rab5b, rabac1, rbp2a, rbp4l, rcbtb1, rdh10b, rdh12l, reep3b, rtn4ip1, s100a1, scarb1, scpep1, scyl3, selenom, selenot2, selenow1, septin9a, serpine2, sesn3, setd6, setd7, sgsm3, sh3gl2a, SHISA2, siae, sigmar1, slc16a9b, slc25a27, slc25a32a, slc26a11, slc31a1, slc39a3, slc9a7, slmapb, smad1, smap1, spcs3, sptlc2a, sqstm1, st3gal5, stard3nl, stimate, stk38l, stom, strada, stxbp2, sub1b, sypb, TAPBP, tbc1d17, tbxas1, tgfbi, tmem192, tmem237b, tmem50a, tmem59l, tmub1, tollip, tp53inp1, tpi1a, trmt5, tusc3, uba5, ubl7b, uchl1, ucp1, ved, vox, vps8, vrk2, wdr41, ywhaqa, zdhhc2, zp2.3, zp3.1 (PMID 15901671)

Effects on cell and tissue processes:
- trichostatin A affects cartilage development, in Face, Cartilage (PMID 33581288)
- trichostatin A affects cranial skeletal system development, in Face, Cartilage (PMID 33581288)
- trichostatin A results in increased histone H3 acetylation, in Embryo, Nonmammalian (PMID 30517881)
